NR2F1
Organism: Homo sapiens
Protein name: COUP transcription factor 1

Ligands in cell-cell communication lists:
- 17-Epiestriol: listed by MetaLinksDB; metabolite binding; score 393
- 17-Hydroxyprogesterone: listed by MetaLinksDB; metabolite binding; score 443
- 17a-Ethynylestradiol: listed by MetaLinksDB; metabolite binding; score 230
- 5b-Dihydrotestosterone: listed by MetaLinksDB; metabolite binding; score 212
- 9-cis-Retinoic acid: listed by MetaLinksDB; metabolite binding; score 393
- Aldosterone: listed by MetaLinksDB; metabolite binding; score 464
- Androstanedione: listed by MetaLinksDB; metabolite binding; score 290
- Androstenedione: listed by MetaLinksDB; metabolite binding; score 284
- Androstenol: listed by MetaLinksDB; metabolite binding; score 438
- Bexarotene: listed by MetaLinksDB; metabolite binding; score 274
- Budesonide: listed by MetaLinksDB; metabolite binding; score 322
- Calcitriol: listed by MetaLinksDB; metabolite binding; score 578
- Cholic acid: listed by MetaLinksDB; metabolite binding; score 388
- Crustecdysone: listed by MetaLinksDB; metabolite binding; score 334
- Danazol: listed by MetaLinksDB; metabolite binding; score 347
- Desoximetasone: listed by MetaLinksDB; metabolite binding; score 389
- Dexamethasone: listed by MetaLinksDB; metabolite binding; score 388
- Dihydrotestosterone: listed by MetaLinksDB; metabolite binding; score 488
- Epitestosterone: listed by MetaLinksDB; metabolite binding; score 291
- Estradiol: listed by MetaLinksDB; metabolite binding; score 397
- Ethynodiol Diacetate: listed by MetaLinksDB; metabolite binding; score 351
- Flunisolide: listed by MetaLinksDB; metabolite binding; score 294
- Fluocinonide: listed by MetaLinksDB; metabolite binding; score 437
- Fluorometholone: listed by MetaLinksDB; metabolite binding; score 249
- Flurandrenolide: listed by MetaLinksDB; metabolite binding; score 346
- Fluticasone propionate: listed by MetaLinksDB; metabolite binding; score 385
- Isoursodeoxycholic acid: listed by MetaLinksDB; metabolite binding; score 393
- Liothyronine: listed by MetaLinksDB; metabolite binding; score 335
- Lithocholic acid: listed by MetaLinksDB; metabolite binding; score 518
- Methyltestosterone: listed by MetaLinksDB; metabolite binding; score 352
- Mifepristone: listed by MetaLinksDB; metabolite binding; score 509
- Nandrolone: listed by MetaLinksDB; metabolite binding; score 363
- Norethindrone: listed by MetaLinksDB; metabolite binding; score 446
- Oleic acid: listed by MetaLinksDB; metabolite binding; score 388
- PA(16:0/16:0): listed by MetaLinksDB; metabolite binding; score 484
- Prednisolone: listed by MetaLinksDB; metabolite binding; score 306
- Progesterone: listed by MetaLinksDB; metabolite binding; score 496
- Spironolactone: listed by MetaLinksDB; metabolite binding; score 299
- Stanozolol: listed by MetaLinksDB; metabolite binding; score 301
- Testosterone: listed by MetaLinksDB; metabolite binding; score 420
- Testosterone Propionate: listed by MetaLinksDB; metabolite binding; score 310
- all-trans-Retinoic acid: listed by MetaLinksDB; metabolite binding; score 614